One subsystem of iECIAI1_1343, a genome-scale metabolic model of Escherichia coli IAI1: 139 reactions and 79 genes.
The model file names no subsystems; reactions are grouped by the subsystem or pathway that their identifiers have in BiGG, VMH, KEGG or MetaCyc, so a group may be only a fragment of its pathway.

1. Adenylate kinase, EC 2.7.4.3
   AMP C10H12N5O7P + ATP C10H12N5O13P3 <=> 2 ADP C10H12N5O10P2  (cytosol)
   Genes: adk

2. ADPribose diphosphatase, EC 3.6.1.13
   ADPribose C15H21N5O14P2 + H2O => AMP C10H12N5O7P + 2 H+ + Alpha-D-Ribose 5-phosphate  (cytosol)
   Genes: nudE or nudF

3. Nucleoside-diphosphate kinase (ATP:GDP), EC 2.7.4.6
   ATP C10H12N5O13P3 + GDP C10H12N5O11P2 <=> ADP C10H12N5O10P2 + GTP C10H12N5O14P3  (cytosol)
   Genes: adk or ndk

4. Nicotinate-nucleotide adenylyltransferase, EC 2.7.7.18, 2.7.7.1
   ATP C10H12N5O13P3 + H+ + Nicotinate D-ribonucleotide <=> Deamino-NAD+ + Diphosphate  (cytosol)
   Genes: nadD

5. Ribonucleoside-diphosphate reductase (ADP), EC 1.17.4.1
   ADP C10H12N5O10P2 + Reduced thioredoxin => DADP C10H12N5O9P2 + H2O + Oxidized thioredoxin  (cytosol)
   Genes: ((nrdA and nrdB) and trxC) or ((nrdA and nrdB) and trxA)

6. Nucleoside-diphosphate kinase (ATP:dADP), EC 2.7.4.6
   ATP C10H12N5O13P3 + DADP C10H12N5O9P2 <=> ADP C10H12N5O10P2 + DATP C10H12N5O12P3  (cytosol)
   Genes: adk or ndk

7. DATP amine hydrolysis (spontaneous)
   DATP C10H12N5O12P3 + H2O + H+ => DITP(4-) + Ammonium  (cytosol)
   Genes: none (spontaneous)

8. Nucleoside triphosphate pyrophosphorylase (ditp), EC 3.6.1.66, 3.6.1.-
   DITP(4-) + H2O => DIMP C10H12N4O7P + H+ + Diphosphate  (cytosol)
   Genes: yggV

9. 5'-nucleotidase (dIMP)
   DIMP C10H12N4O7P + H2O => Deoxyinosine + Phosphate  (cytosol)
   Genes: yfbR or surE

10. Purine-nucleoside phosphorylase (Deoxyinosine), EC 2.4.2.1, 2.4.2.4
   Deoxyinosine + Phosphate <=> 2-Deoxy-D-ribose 1-phosphate + Hypoxanthine  (cytosol)
   Genes: deoD

11. Deoxyuridine phosphorylase, EC 2.4.2.3, 2.4.2.1, 2.4.2.4, 2.4.2.2
   Deoxyuridine + Phosphate <=> 2-Deoxy-D-ribose 1-phosphate + Uracil  (cytosol)
   Genes: deoA or deoD

12. Purine-nucleoside phosphorylase (Deoxyadenosine), EC 2.4.2.1
   Deoxyadenosine + Phosphate <=> 2-Deoxy-D-ribose 1-phosphate + Adenine  (cytosol)
   Genes: deoD

13. Purine-nucleoside phosphorylase (Deoxyguanosine), EC 2.4.2.1, 2.4.2.4
   Deoxyguanosine + Phosphate <=> 2-Deoxy-D-ribose 1-phosphate + Guanine  (cytosol)
   Genes: deoD

14. Thymidine phosphorylase, EC 2.4.2.4, 2.4.2.2
   Phosphate + Thymidine C10H14N2O5 <=> 2-Deoxy-D-ribose 1-phosphate + Thymine C5H6N2O2  (cytosol)
   Genes: deoA

15. Guanine phosphoribosyltransferase, EC 2.4.2.8, 2.4.2.7, 2.4.2.22
   Guanine + 5-Phospho-alpha-D-ribose 1-diphosphate => GMP C10H12N5O8P + Diphosphate  (cytosol)
   Genes: gpt or hpt

16. Guanylate kinase (GMP:ATP), EC 2.7.4.8
   ATP C10H12N5O13P3 + GMP C10H12N5O8P <=> ADP C10H12N5O10P2 + GDP C10H12N5O11P2  (cytosol)
   Genes: gmk

17. 5'-nucleotidase (GMP), EC 3.1.3.5
   GMP C10H12N5O8P + H2O => Guanosine + Phosphate  (cytosol)
   Genes: surE

18. Purine-nucleoside phosphorylase (Guanosine), EC 2.4.2.15, 2.4.2.1
   Guanosine + Phosphate <=> Guanine + Alpha-D-Ribose 1-phosphate  (cytosol)
   Genes: deoD

19. Guanine deaminase, EC 3.5.4.3
   Guanine + H2O + H+ => Ammonium + Xanthine  (cytosol)
   Genes: guaD

20. Purine-nucleoside phosphorylase (Xanthosine), EC 2.4.2.1, 2.4.2.-
   Phosphate + Xanthosine <=> Alpha-D-Ribose 1-phosphate + Xanthine  (cytosol)
   Genes: xapA

21. Purine-nucleoside phosphorylase (Adenosine), EC 2.4.2.1
   Adenosine + Phosphate <=> Adenine + Alpha-D-Ribose 1-phosphate  (cytosol)
   Genes: deoD

22. Adenine phosphoribosyltransferase, EC 2.4.2.8, 2.4.2.7
   Adenine + 5-Phospho-alpha-D-ribose 1-diphosphate => AMP C10H12N5O7P + Diphosphate  (cytosol)
   Genes: apt

23. Adenine deaminase, EC 3.5.4.2
   Adenine + H2O + H+ => Hypoxanthine + Ammonium  (cytosol)
   Genes: ade

24. Hypoxanthine phosphoribosyltransferase (Hypoxanthine), EC 2.4.2.8
   Hypoxanthine + 5-Phospho-alpha-D-ribose 1-diphosphate => IMP C10H11N4O8P + Diphosphate  (cytosol)
   Genes: gpt or hpt

25. 5'-nucleotidase (IMP), EC 3.1.3.5, 3.1.3.99
   H2O + IMP C10H11N4O8P => Inosine + Phosphate  (cytosol)
   Genes: surE

26. Insosine kinase, EC 2.7.1.73
   ATP C10H12N5O13P3 + Inosine => ADP C10H12N5O10P2 + H+ + IMP C10H11N4O8P  (cytosol)
   Genes: gsk

27. Purine-nucleoside phosphorylase (Inosine), EC 2.4.2.15, 2.4.2.1
   Inosine + Phosphate <=> Hypoxanthine + Alpha-D-Ribose 1-phosphate  (cytosol)
   Genes: deoD

28. Hypoxanthine dehydrogenase, EC 1.17.1.4
   H2O + Hypoxanthine + Nicotinamide adenine dinucleotide => H+ + Nicotinamide adenine dinucleotide - reduced + Xanthine  (cytosol)
   Genes: xdhA and xdhB and xdhC

29. Xanthine phosphoribosyltransferase, EC 2.4.2.8, 2.4.2.22
   5-Phospho-alpha-D-ribose 1-diphosphate + Xanthine => Diphosphate + Xanthosine 5'-phosphate  (cytosol)
   Genes: gpt

30. 5'-nucleotidase (XMP), EC 3.1.3.5
   H2O + Xanthosine 5'-phosphate => Phosphate + Xanthosine  (cytosol)
   Genes: surE

31. Xanthosine hydrolase, EC 3.2.2.1
   H2O + Xanthosine => D-Ribose + Xanthine  (cytosol)
   Genes: rihC

32. Xanthine dehydrogenase, EC 1.17.1.4
   H2O + Nicotinamide adenine dinucleotide + Xanthine => H+ + Nicotinamide adenine dinucleotide - reduced + Urate C5H4N4O3  (cytosol)
   Genes: xdhA and xdhB and xdhC

33. Pyrimidine-nucleoside phosphorylase (uracil), EC 2.4.2.3, 2.4.2.2
   Phosphate + Uridine <=> Alpha-D-Ribose 1-phosphate + Uracil  (cytosol)
   Genes: udp

34. Uracil phosphoribosyltransferase, EC 2.4.2.9
   5-Phospho-alpha-D-ribose 1-diphosphate + Uracil => Diphosphate + UMP C9H11N2O9P  (cytosol)
   Genes: upp

35. 5'-nucleotidase (UMP), EC 3.1.3.5
   H2O + UMP C9H11N2O9P => Phosphate + Uridine  (cytosol)
   Genes: surE or yjjG

36. Uridine kinase (GTP:Uridine), EC 2.7.1.48
   GTP C10H12N5O14P3 + Uridine => GDP C10H12N5O11P2 + H+ + UMP C9H11N2O9P  (cytosol)
   Genes: udk

37. UMP kinase, EC 2.7.4.4, 2.7.4.22, 2.7.4.14
   ATP C10H12N5O13P3 + UMP C9H11N2O9P <=> ADP C10H12N5O10P2 + UDP C9H11N2O12P2  (cytosol)
   Genes: cmk or pyrH

38. Nucleoside-diphosphate kinase (ATP:UDP), EC 2.7.4.6
   ATP C10H12N5O13P3 + UDP C9H11N2O12P2 <=> ADP C10H12N5O10P2 + UTP C9H11N2O15P3  (cytosol)
   Genes: adk or ndk

39. Nucleoside triphosphate pyrophosphorylase (utp), EC 3.6.1.8, 3.6.1.9
   H2O + UTP C9H11N2O15P3 => H+ + Diphosphate + UMP C9H11N2O9P  (cytosol)
   Genes: mazG

40. Ribonucleoside-triphosphate reductase (UTP) (flavodoxin)
   2 Flavodoxin reduced + 2 H+ + UTP C9H11N2O15P3 => DUTP C9H11N2O14P3 + 2 Flavodoxin semi oxidized + H2O  (cytosol)
   Genes: (fldA and fpr and nrdD and nrdG) or (fldB and fpr and nrdD and nrdG) or (fldA and nrdD) or (fldB and nrdD)

41. Nucleoside-diphosphate kinase (ATP:dUDP), EC 2.7.4.6
   ATP C10H12N5O13P3 + DUDP C9H11N2O11P2 <=> ADP C10H12N5O10P2 + DUTP C9H11N2O14P3  (cytosol)
   Genes: ndk or adk

42. DUTP diphosphatase, EC 3.6.1.-, 3.6.1.23, 3.6.1.9
   DUTP C9H11N2O14P3 + H2O => DUMP C9H11N2O8P + H+ + Diphosphate  (cytosol)
   Genes: dut or yfaO

43. 5'-nucleotidase (dUMP), EC 3.1.3.5, 3.1.3.89
   DUMP C9H11N2O8P + H2O => Deoxyuridine + Phosphate  (cytosol)
   Genes: yfbR or surE or yjjG

44. Deoxyuridine kinase (ATP:Deoxyuridine), EC 2.7.1.145, 2.7.1.21
   ATP C10H12N5O13P3 + Deoxyuridine => ADP C10H12N5O10P2 + DUMP C9H11N2O8P + H+  (cytosol)
   Genes: tdk

45. Thymidylate synthase, EC 2.1.1.45
   DUMP C9H11N2O8P + 5,10-Methylenetetrahydrofolate => 7,8-Dihydrofolate + DTMP C10H13N2O8P  (cytosol)
   Genes: thyA

46. DTMP kinase, EC 2.7.4.13, 2.7.4.12, 2.7.4.9
   ATP C10H12N5O13P3 + DTMP C10H13N2O8P <=> ADP C10H12N5O10P2 + DTDP C10H13N2O11P2  (cytosol)
   Genes: tmk

47. Nucleoside-diphosphate kinase (ATP:dTDP), EC 2.7.4.6
   ATP C10H12N5O13P3 + DTDP C10H13N2O11P2 <=> ADP C10H12N5O10P2 + DTTP C10H13N2O14P3  (cytosol)
   Genes: adk or ndk

48. Nucleoside triphosphate pyrophosphorylase (dttp), EC 3.6.1.19, 3.6.1.9
   DTTP C10H13N2O14P3 + H2O => DTMP C10H13N2O8P + H+ + Diphosphate  (cytosol)
   Genes: mazG or yfaO

49. 5'-nucleotidase (dTMP), EC 3.1.3.35, 3.1.3.89, 3.1.3.5
   DTMP C10H13N2O8P + H2O => Phosphate + Thymidine C10H14N2O5  (cytosol)
   Genes: yfbR or surE or yjjG

50. Thymidine kinase (ATP:thymidine), EC 2.7.1.145, 2.7.1.21
   ATP C10H12N5O13P3 + Thymidine C10H14N2O5 => ADP C10H12N5O10P2 + DTMP C10H13N2O8P + H+  (cytosol)
   Genes: tdk

51. Uridylate kinase (dUMP), EC 2.7.4.13, 2.7.4.4, 2.7.4.9
   ATP C10H12N5O13P3 + DUMP C9H11N2O8P <=> ADP C10H12N5O10P2 + DUDP C9H11N2O11P2  (cytosol)
   Genes: pyrH

52. Ribonucleoside-diphosphate reductase (UDP), EC 1.17.4.1
   Reduced thioredoxin + UDP C9H11N2O12P2 => DUDP C9H11N2O11P2 + H2O + Oxidized thioredoxin  (cytosol)
   Genes: ((nrdA and nrdB) and trxA) or ((nrdA and nrdB) and trxC)

53. Ribonucleoside-diphosphate reductase (UDP) (glutaredoxin)
   Glutaredoxin (reduced) + UDP C9H11N2O12P2 => DUDP C9H11N2O11P2 + Glutaredoxin (oxidized) + H2O  (cytosol)
   Genes: (grxA and (nrdE and nrdF)) or (grxB and (nrdE and nrdF)) or (grxC and (nrdE and nrdF)) or (ydhD and (nrdE and nrdF))

54. Dihydrouracil dehydrogenase (NAD), EC 1.3.1.1
   5,6-dihydrouracil + Nicotinamide adenine dinucleotide <=> H+ + Nicotinamide adenine dinucleotide - reduced + Uracil  (cytosol)
   Genes: yeiA and yeiT

55. Pyrimidine oxygenase
   H+ + Nicotinamide adenine dinucleotide - reduced + O2 + Uracil => Nicotinamide adenine dinucleotide + Ureidoacrylate peracid  (cytosol)
   Genes: rutA and rutF

56. Peroxyureidoacrylate hydrolase, EC 3.5.1.110
   H2O + Ureidoacrylate peracid => Carbamate + H+ + Peroxyaminoacrylate  (cytosol)
   Genes: rutB

57. Carbamate deaminase, EC 4.2.1.104, 3.5.1.110
   Carbamate + 2 H+ => CO2 + Ammonium  (cytosol)
   Genes: none (spontaneous)

58. Peroxyaminoacrylate reductase
   Nicotinamide adenine dinucleotide - reduced + Peroxyaminoacrylate => 3-Aminoacrylate + H2O + Nicotinamide adenine dinucleotide  (cytosol)
   Genes: rutC

59. 3-aminoacrylate hydrolase, EC 3.5.1.-
   3-Aminoacrylate + H2O + H+ => Malonate semialdehyde + Ammonium  (cytosol)
   Genes: rutD

60. Malonic semialdehyde reductase, EC 1.1.1.298, 1.1.1.-
   H+ + Malonate semialdehyde + Nicotinamide adenine dinucleotide phosphate - reduced => 3-Hydroxypropanoate + Nicotinamide adenine dinucleotide phosphate  (cytosol)
   Genes: rutE or ydfG

61. Inosine hydrolase, EC 3.2.2.8, 3.2.2.2, 3.2.2.1
   H2O + Inosine => Hypoxanthine + D-Ribose  (cytosol)
   Genes: rihC

62. Guanosine kinase, EC 2.7.1.73
   ATP C10H12N5O13P3 + Guanosine => ADP C10H12N5O10P2 + GMP C10H12N5O8P + H+  (cytosol)
   Genes: gsk

63. Nucleoside-triphosphatase (dITP)
   DITP(4-) + H2O => DIDP; 2'-deoxyinosine-5'-diphosphate(3-) + H+ + Phosphate  (cytosol)
   Genes: yjjX

64. Nucleoside triphosphate pyrophosphorylase (datp), EC 3.6.1.19, 3.6.1.9
   DATP C10H12N5O12P3 + H2O => DAMP C10H12N5O6P + H+ + Diphosphate  (cytosol)
   Genes: mazG or nudB

65. Deoxyadenylate kinase, EC 2.7.4.11, 2.7.4.13, 2.7.4.3
   ATP C10H12N5O13P3 + DAMP C10H12N5O6P <=> ADP C10H12N5O10P2 + DADP C10H12N5O9P2  (cytosol)
   Genes: adk

66. 5'-nucleotidase (dAMP), EC 3.1.3.5, 3.1.3.89
   DAMP C10H12N5O6P + H2O => Deoxyadenosine + Phosphate  (cytosol)
   Genes: yfbR or surE

67. Deoxyadenosine deaminase, EC 3.5.4.4
   Deoxyadenosine + H2O + H+ => Deoxyinosine + Ammonium  (cytosol)
   Genes: add

68. Ribonucleoside-diphosphate reductase (GDP), EC 1.17.4.1
   GDP C10H12N5O11P2 + Reduced thioredoxin => DGDP C10H12N5O10P2 + H2O + Oxidized thioredoxin  (cytosol)
   Genes: ((nrdA and nrdB) and trxA) or ((nrdA and nrdB) and trxC)

69. Deoxyguanylate kinase (dGMP:ATP), EC 2.7.4.13, 2.7.4.12, 2.7.4.8
   ATP C10H12N5O13P3 + DGMP C10H12N5O7P <=> ADP C10H12N5O10P2 + DGDP C10H12N5O10P2  (cytosol)
   Genes: gmk

70. Nucleoside-diphosphate kinase (ATP:dGDP), EC 2.7.4.6
   ATP C10H12N5O13P3 + DGDP C10H12N5O10P2 <=> ADP C10H12N5O10P2 + DGTP C10H12N5O13P3  (cytosol)
   Genes: adk or ndk

71. Nucleoside triphosphate pyrophosphorylase (dgtp), EC 3.6.1.-, 3.6.1.19, 3.6.1.9
   DGTP C10H12N5O13P3 + H2O => DGMP C10H12N5O7P + H+ + Diphosphate  (cytosol)
   Genes: mutT or mazG

72. 5'-nucleotidase (dGMP), EC 3.1.3.5, 3.1.3.89
   DGMP C10H12N5O7P + H2O => Deoxyguanosine + Phosphate  (cytosol)
   Genes: yfbR or surE

73. Nucleoside triphosphate tripolyhydrolase, EC 3.1.5.1
   DGTP C10H12N5O13P3 + H2O => Deoxyguanosine + Inorganic triphosphate  (cytosol)
   Genes: dgt

74. AMP nucleosidase, EC 3.2.2.4
   AMP C10H12N5O7P + H2O => Adenine + Alpha-D-Ribose 5-phosphate  (cytosol)
   Genes: amn

75. 5'-nucleotidase (AMP), EC 3.1.3.5
   AMP C10H12N5O7P + H2O => Adenosine + Phosphate  (cytosol)
   Genes: surE

76. Adenosine deaminase, EC 3.5.4.4
   Adenosine + H2O + H+ => Inosine + Ammonium  (cytosol)
   Genes: add

77. Adenosine kinase, EC 2.7.1.74, 2.7.1.20
   Adenosine + ATP C10H12N5O13P3 => ADP C10H12N5O10P2 + AMP C10H12N5O7P + H+  (cytosol)
   Genes: adk

78. Nucleoside-triphosphatase (GTP), EC 3.6.1.5, 3.6.5.5, 3.6.1.15, 3.6.5.3, 3.6.5.1, 3.6.5.2, 3.6.5.6, 3.6.5.4
   GTP C10H12N5O14P3 + H2O => GDP C10H12N5O11P2 + H+ + Phosphate  (cytosol)
   Genes: rsgA

79. Adentylate kinase (GTP), EC 2.7.4.10, 2.7.4.4
   AMP C10H12N5O7P + GTP C10H12N5O14P3 <=> ADP C10H12N5O10P2 + GDP C10H12N5O11P2  (cytosol)
   Genes: adk

80. Adenylate cyclase, EC 4.6.1.1
   ATP C10H12N5O13P3 => CAMP C10H11N5O6P + Diphosphate  (cytosol)
   Genes: cyaA

81. 3',5'-cyclic-nucleotide phosphodiesterase, EC 3.1.4.53, 3.1.4.17
   CAMP C10H11N5O6P + H2O => AMP C10H12N5O7P + H+  (cytosol)
   Genes: dos

82. 2',3'-cyclic-nucleotide phosphodiesterase (UMP) (periplasm), EC 3.1.4.16
   2',3'-Cyclic UMP + H2O => 3 UMP C9H11N2O9P + H+  (periplasm)
   Genes: cpdB

83. 2',3'-cyclic-nucleotide phosphodiesterase (CMP) (periplasm), EC 3.1.4.16
   2',3'-Cyclic CMP + H2O => 3 CMP C9H12N3O8P + H+  (periplasm)
   Genes: cpdB

84. 3'-nucleotidase (CMP) (periplasm), EC 3.1.3.6
   3 CMP C9H12N3O8P + H2O => Cytidine + Phosphate  (periplasm)
   Genes: cpdB

85. 2',3'-cyclic-nucleotide phosphodiesterase (AMP) (periplasm), EC 3.1.4.16
   2',3'-Cyclic AMP + H2O => 3 AMP C10H12N5O7P + H+  (periplasm)
   Genes: cpdB

86. 3'-nucleotidase (AMP) (periplasm), EC 3.1.3.6
   3 AMP C10H12N5O7P + H2O => Adenosine + Phosphate  (periplasm)
   Genes: cpdB

87. 2',3'-cyclic-nucleotide phosphodiesterase (GMP) (periplasm), EC 3.1.4.16
   2',3'-Cyclic GMP + H2O => Guanosine 3 phosphate C10H12N5O8P + H+  (periplasm)
   Genes: cpdB

88. 3'-nucleotidase (GMP) (periplasm), EC 3.1.3.6
   Guanosine 3 phosphate C10H12N5O8P + H2O => Guanosine + Phosphate  (periplasm)
   Genes: cpdB

89. Ap4A synthetase, EC 2.7.7
   2 ATP C10H12N5O13P3 + H+ => P1,P4-Bis(5'-adenosyl) tetraphosphate + Diphosphate  (cytosol)
   Genes: lysS

90. Ap4A hydrolase, EC 3.6.1.41
   P1,P4-Bis(5'-adenosyl) tetraphosphate + H2O => 2 ADP C10H12N5O10P2 + 2 H+  (cytosol)
   Genes: apaH

91. Ap5A hydrolase, EC 3.6.1.61
   P1,P5-Bis(5'-adenosyl) pentaphosphate + H2O => ADP C10H12N5O10P2 + ATP C10H12N5O13P3 + 2 H+  (cytosol)
   Genes: apaH

92. ATP amine hydrolysis (spontaneous), EC 3.5.4.17, 3.5.4.18
   ATP C10H12N5O13P3 + H2O + H+ => ITP C10H11N4O14P3 + Ammonium  (cytosol)
   Genes: none (spontaneous)

93. Adentylate kinase (ITP)
   AMP C10H12N5O7P + ITP C10H11N4O14P3 <=> ADP C10H12N5O10P2 + IDP C10H11N4O11P2  (cytosol)
   Genes: adk

94. Nucleoside triphosphate pyrophosphorylase (itp), EC 3.6.1.8, 3.6.1.-, 3.6.1.9
   H2O + ITP C10H11N4O14P3 => H+ + IMP C10H11N4O8P + Diphosphate  (cytosol)
   Genes: yggV

95. Nucleoside-triphosphatase (ITP), EC 3.6.1.5
   H2O + ITP C10H11N4O14P3 => H+ + IDP C10H11N4O11P2 + Phosphate  (cytosol)
   Genes: rsgA or yjjX

96. Gp4G hydrolase
   P1,P4-Bis(5'-guanosyl) tetraphosphate + H2O => 2 GDP C10H12N5O11P2 + 2 H+  (cytosol)
   Genes: apaH

97. GTP amine hydrolysis (spontaneous)
   GTP C10H12N5O14P3 + H2O + H+ => Ammonium + XTP  (cytosol)
   Genes: none (spontaneous)

98. Nucleoside triphosphate pyrophosphorylase (xtp), EC 3.6.1.66, 3.6.1.-
   H2O + XTP => H+ + Diphosphate + Xanthosine 5'-phosphate  (cytosol)
   Genes: yggV

99. Nucleoside-triphosphatase (XTP), EC 3.6.1
   H2O + XTP => H+ + Phosphate + XDP  (cytosol)
   Genes: yjjX

100. Guanylate cyclase, EC 4.6.1.2, 4.6.1.1
   GTP C10H12N5O14P3 => 3',5'-Cyclic GMP + Diphosphate  (cytosol)

101. 3',5'-cyclic-nucleotide phosphodiesterase, EC 3.1.4.35, 3.1.4.17
   3',5'-Cyclic GMP + H2O => GMP C10H12N5O8P + H+  (cytosol)
   Genes: dos

102. Nucleoside triphosphate pyrophosphorylase (gtp), EC 3.6.1.8, 3.6.1.-, 3.6.1.9
   GTP C10H12N5O14P3 + H2O => GMP C10H12N5O8P + H+ + Diphosphate  (cytosol)
   Genes: mutT or mazG

103. Nucleoside triphosphate pyrophosphorylase (atp), EC 3.6.1.8, 3.6.1.9
   ATP C10H12N5O13P3 + H2O => AMP C10H12N5O7P + H+ + Diphosphate  (cytosol)
   Genes: mazG

104. 5'-nucleotidase (XMP), EC 3.1.3.5
   H2O + Xanthosine 5'-phosphate => Phosphate + Xanthosine  (periplasm)
   Genes: ushA or aphA

105. 5'-nucleotidase (IMP), EC 3.1.3.5, 3.1.3.99
   H2O + IMP C10H11N4O8P => Inosine + Phosphate  (periplasm)
   Genes: ushA or aphA

106. Nucleoside triphosphate tripolyhydrolase
   GTP C10H12N5O14P3 + H2O => Guanosine + Inorganic triphosphate  (cytosol)
   Genes: dgt

107. 5'-nucleotidase (dIMP) (periplasm)
   DIMP C10H12N4O7P + H2O => Deoxyinosine + Phosphate  (periplasm)
   Genes: ushA or aphA

108. 5'-nucleotidase (dUMP), EC 3.1.3.5, 3.1.3.89
   DUMP C9H11N2O8P + H2O => Deoxyuridine + Phosphate  (periplasm)
   Genes: ushA or aphA

109. 5'-nucleotidase (UMP), EC 3.1.3.5
   H2O + UMP C9H11N2O9P => Phosphate + Uridine  (periplasm)
   Genes: ushA or aphA

110. 5'-nucleotidase (dCMP), EC 3.1.3.5, 3.1.3.89
   DCMP C9H12N3O7P + H2O => Deoxycytidine + Phosphate  (periplasm)
   Genes: ushA or aphA

111. 5'-nucleotidase (CMP), EC 3.1.3.5, 3.1.3.91
   CMP C9H12N3O8P + H2O => Cytidine + Phosphate  (periplasm)
   Genes: ushA or aphA

112. 5'-nucleotidase (dTMP), EC 3.1.3.35, 3.1.3.89, 3.1.3.5
   DTMP C10H13N2O8P + H2O => Phosphate + Thymidine C10H14N2O5  (periplasm)
   Genes: ushA or aphA

113. 5'-nucleotidase (dAMP), EC 3.1.3.5, 3.1.3.89
   DAMP C10H12N5O6P + H2O => Deoxyadenosine + Phosphate  (periplasm)
   Genes: ushA or aphA

114. 5'-nucleotidase (AMP), EC 3.1.3.5
   AMP C10H12N5O7P + H2O => Adenosine + Phosphate  (periplasm)
   Genes: ushA or aphA

115. 5'-nucleotidase (dGMP), EC 3.1.3.5, 3.1.3.89
   DGMP C10H12N5O7P + H2O => Deoxyguanosine + Phosphate  (periplasm)
   Genes: ushA or aphA

116. 5'-nucleotidase (GMP), EC 3.1.3.5
   GMP C10H12N5O8P + H2O => Guanosine + Phosphate  (periplasm)
   Genes: ushA or aphA

117. Nucleoside-triphosphatase (GTP) (periplasm), EC 3.6.1.5, 3.6.5.5, 3.6.1.15, 3.6.5.3, 3.6.5.1, 3.6.5.2, 3.6.5.6, 3.6.5.4
   GTP C10H12N5O14P3 + H2O => GDP C10H12N5O11P2 + H+ + Phosphate  (periplasm)
   Genes: appA

118. Ribonucleoside-triphosphate reductase (ATP) (flavodoxin)
   ATP C10H12N5O13P3 + 2 Flavodoxin reduced + 2 H+ => DATP C10H12N5O12P3 + 2 Flavodoxin semi oxidized + H2O  (cytosol)
   Genes: (fldA and fpr and nrdD and nrdG) or (fldB and fpr and nrdD and nrdG) or (fldA and nrdD) or (fldB and nrdD)

119. Ribonucleoside-triphosphate reductase (GTP) (flavodoxin)
   2 Flavodoxin reduced + GTP C10H12N5O14P3 + 2 H+ => DGTP C10H12N5O13P3 + 2 Flavodoxin semi oxidized + H2O  (cytosol)
   Genes: (fldA and fpr and nrdD and nrdG) or (fldB and fpr and nrdD and nrdG) or (fldA and nrdD) or (fldB and nrdD)

120. Ribonucleoside-diphosphate reductase (ADP) (glutaredoxin)
   ADP C10H12N5O10P2 + Glutaredoxin (reduced) => DADP C10H12N5O9P2 + Glutaredoxin (oxidized) + H2O  (cytosol)
   Genes: (grxB and (nrdE and nrdF)) or (grxC and (nrdE and nrdF)) or (ydhD and (nrdE and nrdF)) or (grxA and (nrdE and nrdF))

121. Ribonucleoside-diphosphate reductase (GDP) (glutaredoxin)
   GDP C10H12N5O11P2 + Glutaredoxin (reduced) => DGDP C10H12N5O10P2 + Glutaredoxin (oxidized) + H2O  (cytosol)
   Genes: (grxA and (nrdE and nrdF)) or (grxC and (nrdE and nrdF)) or (grxB and (nrdE and nrdF)) or (ydhD and (nrdE and nrdF))

122. Diguanylate cyclase
   2 GTP C10H12N5O14P3 => Cyclic diguanosine monophosphate + 2 Diphosphate  (cytosol)
   Genes: lsrD or lsrC

123. Cytidine deaminase, EC 3.5.4.5
   Cytidine + H2O + H+ => Ammonium + Uridine  (cytosol)
   Genes: cdd

124. Cytidine kinase (GTP), EC 2.7.1.48, 2.7.1.213
   Cytidine + GTP C10H12N5O14P3 => CMP C9H12N3O8P + GDP C10H12N5O11P2 + H+  (cytosol)
   Genes: udk

125. Cytidylate kinase (CMP), EC 2.7.4.25, 2.7.4.14
   ATP C10H12N5O13P3 + CMP C9H12N3O8P <=> ADP C10H12N5O10P2 + CDP C9H12N3O11P2  (cytosol)
   Genes: cmk

126. Nucleoside-diphosphate kinase (ATP:CDP), EC 2.7.4.6
   ATP C10H12N5O13P3 + CDP C9H12N3O11P2 <=> ADP C10H12N5O10P2 + CTP C9H12N3O14P3  (cytosol)
   Genes: ndk or adk

127. Nucleoside triphosphate pyrophosphorylase (ctp), EC 3.6.1.8, 3.6.1.9, 3.6.1.65
   CTP C9H12N3O14P3 + H2O => CMP C9H12N3O8P + H+ + Diphosphate  (cytosol)
   Genes: nudG or mazG

128. CMP nucleosidase, EC 3.2.2.10
   CMP C9H12N3O8P + H2O => Cytosine + Alpha-D-Ribose 5-phosphate  (cytosol)

129. Cytosine deaminase, EC 3.5.4.1
   Cytosine + H2O + H+ => Ammonium + Uracil  (cytosol)
   Genes: codA

130. 5'-nucleotidase (CMP), EC 3.1.3.5, 3.1.3.91
   CMP C9H12N3O8P + H2O => Cytidine + Phosphate  (cytosol)
   Genes: surE

131. Nucleoside-triphosphatase (CTP), EC 3.6.1.5, 3.6.1.15
   CTP C9H12N3O14P3 + H2O => CDP C9H12N3O11P2 + H+ + Phosphate  (cytosol)
   Genes: rsgA

132. Ribonucleoside-diphosphate reductase (CDP), EC 1.17.4.1
   CDP C9H12N3O11P2 + Reduced thioredoxin => DCDP C9H12N3O10P2 + H2O + Oxidized thioredoxin  (cytosol)
   Genes: ((nrdA and nrdB) and trxA) or ((nrdA and nrdB) and trxC)

133. Nucleoside-diphosphate kinase (ATP:dCDP), EC 2.7.4.6
   ATP C10H12N5O13P3 + DCDP C9H12N3O10P2 <=> ADP C10H12N5O10P2 + DCTP C9H12N3O13P3  (cytosol)
   Genes: adk or ndk

134. DCTP deaminase, EC 3.5.4.13
   DCTP C9H12N3O13P3 + H2O + H+ => DUTP C9H11N2O14P3 + Ammonium  (cytosol)
   Genes: dcd

135. Nucleoside triphosphate pyrophosphorylase (dctp), EC 3.6.1.9, 3.6.1.12, 3.6.1.65
   DCTP C9H12N3O13P3 + H2O => DCMP C9H12N3O7P + H+ + Diphosphate  (cytosol)
   Genes: mazG or yfaO or nudG

136. 5'-nucleotidase (dCMP), EC 3.1.3.5, 3.1.3.89
   DCMP C9H12N3O7P + H2O => Deoxycytidine + Phosphate  (cytosol)
   Genes: surE or yfbR

137. Deoxycytidine deaminase, EC 3.5.4.5
   Deoxycytidine + H2O + H+ => Deoxyuridine + Ammonium  (cytosol)
   Genes: cdd

138. Ribonucleoside-diphosphate reductase (CDP) (glutaredoxin)
   CDP C9H12N3O11P2 + Glutaredoxin (reduced) => DCDP C9H12N3O10P2 + Glutaredoxin (oxidized) + H2O  (cytosol)
   Genes: (grxA and (nrdE and nrdF)) or (grxC and (nrdE and nrdF)) or (ydhD and (nrdE and nrdF)) or (grxB and (nrdE and nrdF))

139. Ribonucleoside-triphosphate reductase (CTP) (flavodoxin)
   CTP C9H12N3O14P3 + 2 Flavodoxin reduced + 2 H+ => DCTP C9H12N3O13P3 + 2 Flavodoxin semi oxidized + H2O  (cytosol)
   Genes: (fldA and fpr and nrdD and nrdG) or (fldB and fpr and nrdD and nrdG) or (fldA and nrdD) or (fldB and nrdD)

Genes: cdd, udk, cmk, adk, nudE, nudF, apt, gmk, tmk, tdk, deoA, deoD, gpt, hpt, ndk, nadD, nrdA, nrdB, trxA, trxC, codA, add, amn, dcd, dut, yfaO, gsk, yfbR, surE, yjjG, rsgA, dos, xapA, thyA, udp, guaD, upp, pyrH, ade, cyaA, cpdB, rutD, apaH, lysS, yeiA, yeiT, xdhA, xdhB, xdhC, rihC, rutE, ydfG, mutT, mazG, yggV, nudG, nudB, ushA, aphA, dgt, yjjX, appA, rutC, rutA, rutF, grxA, nrdE, nrdF, grxC, ydhD, grxB, fldA, fpr, nrdD, nrdG, fldB, rutB, lsrD, lsrC

Subsystem: Nucleotide Salvage Pathway